# OAS/RNase L pathway (viruses)
KEGG network variation map nt06137, Homo sapiens
Category: Viral and bacterial infections

## Members
  Oligoadenylate synthetase (OAS)/RNase L pathway (N00515): OAS -> 2-5A -> RNASEL
  HCV NS5A to oligoadenylate synthetase (OAS)/RNase L pathway (N00273): NS5A -| OAS
  HSV US11 to oligoadenylate synthetase (OAS)/RNase L pathway (N00574): US11 -| OAS
  IAV NS1 to oligoadenylate synthetase (OAS)/RNase L pathway (N00724): NS1 -| OAS
